purine deoxyribonucleosides salvage

Organism: Arabidopsis thaliana
Source: AraCyc 15.0

Steps:
1. 2'-deoxyadenosine + ATP => H+ + dAMP + ADP (EC 2.7.1.74, 2.7.1.76, 2.7.1.145; DEOXYADENOSINE-KINASE-RXN)
   enzyme: 2'-deoxyadenosine kinase, encoded by AT1G72040.1; Km 2'-deoxyadenosine 14.2 µM; kcat 2'-deoxyadenosine 0.47 /s; evidence: experimental, PMID 22897443
   enzyme: deoxycytidine kinase, encoded by AT1G72040.1; evidence: computational
2. ATP + dAMP => ADP + dADP (EC 2.7.4.13, 2.7.4.11; DEOXYADENYLATE-KINASE-RXN)
   enzyme: dAMP kinase, encoded by AT5G60340.1; evidence: experimental, PMID 23121860
   enzyme: (deoxy)nucleoside-phosphate kinase, encoded by AT5G60340.1; evidence: computational
3. dADP + ATP => dATP + ADP (EC 2.7.4.6; DADPKIN-RXN)
   enzyme: nucleoside-diphosphate kinase, encoded by AT4G09320.1; evidence: computational
4. 2'-deoxyguanosine + ATP => H+ + dGMP + ADP (EC 2.7.1.74, 2.7.1.113, 2.7.1.145; DEOXYGUANOSINE-KINASE-RXN)
   enzyme: deoxycytidine kinase, encoded by AT1G72040.1; evidence: computational
   enzyme: 2'-deoxyguanosine kinase, encoded by AT1G72040.1; Km 2'-deoxyguanosine 26.3 µM; kcat 2'-deoxyguanosine 0.27 /s; evidence: experimental, PMID 22897443
5. ATP + dGMP => ADP + dGDP (EC 2.7.4.13, 2.7.4.12; GMKALT-RXN)
   enzyme: guanylate kinase, encoded by AT2G41880.1; Km ATP 444.1 µM; evidence: computational, experimental, PMID 10632732
   enzyme: deoxyguanylate kinase, encoded by AT2G41880.5; evidence: computational
6. dGDP + ATP => dGTP + ADP (EC 2.7.4.6; DGDPKIN-RXN)
   enzyme: nucleoside-diphosphate kinase, encoded by AT4G09320.1; evidence: computational

Genes (9): dNK, AAK6, NDPK1, GK-1, AT4G23900, AT1G17410, AT4G23895, NDPK3, NDPK2

Identifier: PWY-7224
Pathway class: Metabolic Clusters; Purine Nucleotide Salvage
Linked pathways: 2'-deoxyadenosine -> salvage; 2'-deoxyguanosine -> salvage
Evidence: experimental
References: PMID 11008000

Summary:
General Background

Deoxyribonucleotides are synthesised de novo at the diphosphate level through reduction of the 2’-hydroxyl group of the corresponding ribonucleotides (see adenosine deoxyribonucleotides de novo biosynthesis II and guanosine deoxyribonucleotides de novo biosynthesis II). This reduction is mediated by the key enzyme ribonucleoside-diphosphate reductase.

The de novo synthesis of ribonucleotides is very expensive, and organisms have adapted to salvage potential precursors from their environment. Since nucleotides can not be imported into the cell due to the negative charge of the phosphate groups, salvage is limited to free bases and nucleosides. 

Salvage is very important for many types of organisms and cells. It has been shown that in quiescent or terminally differentiated mammalian cells, resting in the G0 phase, ribonucleotide reductase is not produced due to a block during transcription and the cells rely on salvage for deoxyribonucleotides for DNA repair [PMID 3044582, 1696835]. Similarly, the salvage pathway is the sole provider of deoxyribonucleotides to be used in DNA repair or mitochondrial DNA replication in G1 cells.

The deoxyribonucleosides enter through the cell membrane by facilitated diffusion via a low affinity, high capacity, non-concentrative nucleoside carrier protein with a wide specificity, possessed by almost all animal cells [PMID 3048401]. The next step in the salvage pathway is the phosphorylation of the nucleosides to monophosphates. Once phosphorylation occurs, the nucleotides are trapped intracellularly due to their negative charge.

About This Pathway

The salvage of purine deoxynucleosides to deoxynucleotides is common, but not universal. For example, the yeast Saccharomyces cerevisiae does not have the enzymes that phosphorylate purine deoxynucleosides to deoxynucleoside monophopsphates, and thus is not able to utilize this salvage pathway.

Mammalian cells contain four principal nucleoside kinase salvage enzymes, namely deoxycytidine kinase (DCK, EC 2.7.1.74), thymidine kinases 1 and 2 (TK1 and TK2, EC 2.7.1.21), and deoxyguanosine kinase (DGUOK, EC 2.7.1.113). In addition, adenosine kinase (ADK, EC 2.7.1.20) should also be considered a deoxyribonucleoside salvage enzyme, because it is can phosphorylate 2'-deoxyadenosine, although with much lower efficiency that the other enzymes [PMID 7494863].

The phosphorylation of purine deoxyribonucleosides in mammalian cells is mediated predominantly by two of these enzymes, the cytosolic deoxycytidine kinase (DCK) and the mitochondrial deoxyguanosine kinase (DGUOK). The mitochondrial deoxyguanosine kinase is responsible for phosphorylation of purine deoxyribonucleosides in the mitochondrial matrix. It phosphorylate 2'-deoxyguanosine and 2'-deoxyinosine with high affinity (Km < 25 μM) and 2'-deoxyadenosine with lower affinity (Km > 60 μM) [PMID 6295492].

Despite of its name, deoxycytidine kinase catalyzes the phosphorylation of not only 2'-deoxycytidine but also 2'-deoxyadenosine and 2'-deoxyguanosine [PMID 3030413, 7494863]. The enzyme can utilize either ATP or UTP as phosphoryl donors, and based on comparison of in vitro kinetic data of cytarabine phosphorylation by both compounds it has been suggested that UTP is the in vivo relevant donor [PMID 2021937, 1406603].

While there do not appear to exist dedicated enzymes that catalyze the phosphorylation of deoxyribonucleoside 5'-monophosphates to the diphosphate form, the enzymes that catalyze the phosphorylation of ribonucleoside monophosphates, namely adenylate kinase (EC 2.7.4.3) and guanylate kinase (EC 2.7.4.8), appear to also catalyze the reaction with the deoxynucleotides in all species studied so far [PMID 11008000].

Once the diphosphate forms are generated, they are phosphorylated to the triphosphate forms by the broad-substrate range nucleoside-diphosphate kinase (EC 2.7.4.6) [PMID 1659321, 12009894].
